TTC39C (Homo sapiens): relations recorded in Comparative Toxicogenomics Database
This database curates links between chemicals and genes. Its gene-to-gene pairs are inferred by rule, often only because both genes are linked to the same chemical, so the cited papers may not show a direct effect.

TTC39C has its expression controlled by NOG [PMID 27188386]; TGFB1 [PMID 30165855].
TTC39C is affected by (+)-catechin [PMID 24763279]; 17beta-estradiol [PMID 20106945, 30165855, 31614463]; 2,3,7,8-tetrachlorodibenzodioxine [PMID 20106945, 21632981, 22903824, 32109520]; N-Nitrosopyrrolidine [PMID 32234424]; aflatoxin B1 [PMID 20106945, 27153756, 30157460]; all-trans-retinoic acid [PMID 23724009, 33167477]; atrazine [PMID 22378314]; benzo[a]pyrene [PMID 21569818, 21632981, 21871943, 30157460, 32234424]; bisphenol A [PMID 31601247, 33376534]; calcitriol [PMID 21592394]; cisplatin [PMID 27392435]; copper(II) sulfate [PMID 19549813]; cyclosporin A [PMID 20106945, 25562108]; dexamethasone [PMID 25047013]; dorsomorphin [PMID 27188386]; ethyl methanesulfonate [PMID 23649840]; formaldehyde [PMID 23649840]; ivermectin [PMID 32959892]; mercury dibromide [PMID 27188386]; methyl methanesulfonate [PMID 23649840]; methylmercury chloride [PMID 28001369]; paracetamol [PMID 22230336, 29067470, 29246445]; quercetin [PMID 21632981]; sodium arsenite [PMID 29301061, 29319823, 29361514]; sunitinib [PMID 31533062].
TTC39C is affected by temozolomide [PMID 31758290]; testosterone [PMID 20844152, 21592394]; thimerosal [PMID 27188386]; urethane [PMID 28818685]; valproic acid [PMID 26272509, 27188386, 29154799]; zoledronic acid [PMID 24714768].